Histidine metabolism in Cricetulus griseus
Subsystem of iCHOv1_DG44, a genome-scale metabolic model of Cricetulus griseus. It holds 5 reactions and 7 genes.
The model file names no subsystems; reactions are grouped by the subsystem or pathway that their identifiers have in BiGG, VMH, KEGG or MetaCyc, so a group may be only a fragment of its pathway.

1. Histidase r (HISDr), EC 4.3.1.3
   L-Histidine -> Ammonium + Urocanate  (cytosol)
   Genes: Hal

2. Urocanase (URCN), EC 4.2.1.49
   H2O + Urocanate -> 4-Imidazolone-5-propanoate  (cytosol)
   Genes: Uroc1

3. Imidazolonepropionase (IZPN), EC 3.5.2.7
   4-Imidazolone-5-propanoate + H2O -> N-Formimidoyl-L-glutamate + H+  (cytosol)
   Genes: Amdhd1

4. Formimidoyltransferase cyclodeaminase (GluForTx), EC 4.3.1.4, 2.1.2.5
   N-Formimidoyl-L-glutamate + H+ + 5,6,7,8-Tetrahydrofolate -> 5-Formiminotetrahydrofolate + L-Glutamate  (cytosol)
   Genes: Ftcd

5. Phosphoribosylpyrophosphate synthetase (PRPPS), EC 2.7.6.1
   ATP + Alpha-D-Ribose 5-phosphate <-> AMP + H+ + 5-Phospho-alpha-D-ribose 1-diphosphate  (cytosol)
   Genes: Prps2 or LOC100759137 or Prps1

Genes: Hal, Amdhd1, Uroc1, Prps2, LOC100759137, Prps1, Ftcd